# Ellipticine
KEGG compound C09154

Properties
* Formula: C17H14N2
* Exact mass: 246.1157
* Mol weight: 246.31

Classification
* Phytochemical compounds > Alkaloids > Alkaloids derived from tryptophan and anthranilic acid > Indole alkaloids
* Natural toxins > Phytotoxins > Alkaloids > Indole alkaloids

Cross-references
* CAS: 519-23-3
* PubChem: 11346
* KNApSAcK: C00001716
* PDB-CCD: EL[PDBj]
* NIKKAJI: J6.591I
